Organism: Saccharolobus islandicus (strain Y.G.57.14 / Yellowstone #1) (Sulfolobus islandicus)

Sub-pathway: S-adenosyl-L-methionine from L-methionine
Step 1 of 1: S-adenosylmethionine synthase, gene mat (YG5714_2057), UniProt C3N824, EC 2.5.1.6
  L-methionine + ATP + H2O = S-adenosyl-L-methionine + phosphate + diphosphate [RHEA:21080]
  Cofactors: Mg(2+)
  Function: Catalyzes the formation of S-adenosylmethionine from methionine and ATP.
  Evidence for the pathway: by sequence model

Pathway: S-adenosyl-L-methionine biosynthesis (amino-acid biosynthesis) in Saccharolobus islandicus (strain Y.G.57.14 / Yellowstone #1) (Sulfolobus islandicus).
